Regulon: hrcA regulon
Species: Bacillus subtilis 168
Database: CoryneRegNet 7
Regulator gene: BSU_25490, transcriptional regulator of heat-shock genes

Targets (2):
Operon starting at BSU_06020
  - groES (BSU_06020), chaperonin small subunit: site TTAGCACTCTTTAGTGCTGAGTGCTAA, experimental (DBTBS), PMID 8830234, 8012595
Operon starting at BSU_25510
  - hrcA (BSU_25490), transcriptional regulator of heat-shock genes: site TTAGCACTCGCTTATTGAGAGTGCTAA, experimental (DBTBS), PMID 8113175, 8012595
